# Dual specificity mitogen-activated protein kinase kinase 5 (gene MAP2K5, UniProt Q13163, HMDBP08760, locus 15q23); also called MAP kinase kinase 5, MAPK/ERK kinase 5, MAPKK 5, MEK 5

Organism: Homo sapiens
EC: 2.7.12.2
General function: Involved in protein kinase activity
Specific function: Acts as a scaffold for the formation of a ternary MAP3K2/MAP3K3-MAP3K5-MAPK7 signaling complex. Activation of this pathway appear to play a critical role in protecting cells from stress-induced apopotosis, neuronal survival and cardiac development and angiogenesis
Domains: Pkinase (PF00069), PB1 (PF00564)

## Associated metabolites
Magnesium; Adenosine triphosphate; ADP

## Gene Ontology
Function: binding; protein serine/threonine kinase activity; protein kinase activity; atp binding; adenyl ribonucleotide binding; purine nucleoside binding; nucleoside binding; adenyl nucleotide binding; kinase activity; transferase activity, transferring phosphorus-containing groups; catalytic activity; transferase activity
Process: phosphorylation; metabolic process; protein amino acid phosphorylation; phosphate metabolic process; phosphorus metabolic process; cellular metabolic process

## References
PMID 15489334, PMID 18691976, PMID 19369195, PMID 17344846, PMID 7759517, PMID 9384584, PMID 16728640